Reaction: acetyl-CoA (MNXM1104266) + 2-Oxo-8-methylthiooctanoic acid (MNXM3821) = 2-(6'-Methylthio)hexylmalic acid (MNXM5449) + CoA (MNXM727276)
Not balanced or not checked.

The same reaction in each source database:
- ModelSEED: Acetyl-CoA + 8-Methylthio-2-octanoic acid = CoA + 2-(6'-Methylthio)hexylmalate

Names: RXNQT-4172; reac_1289

Source identifiers: ModelSEED rxn31071
MetaNetX MNXR179626
